MNXR197189: RXN-9818.c

Reaction: cis-indole-2,3-dihydrodiol (MNXM11105) = indolin-3-one (MNXM1368772) + H2O (WATER)
Mass and charge balanced.

The same reaction in each source database:
- ModelSEED rxn25856 (RXN-9818.c): cis-indole-2,3-dihydrodiol = H2O + Indoxyl
